Translation in Escherichia coli SE11
Subsystem of iECSE_1348, a genome-scale metabolic model of Escherichia coli SE11. It holds 1 reaction and 1 gene.

reaction | equation | compartment | EC | gene rule | PMID
PSUDS: Pseudouridylate synthase | 2 H+ + Alpha-D-Ribose 5-phosphate + Uracil → H2O + Pseudouridine 5 phosphate C9H11N2O9P | cytosol | - | ECSE_2880 | -